BCL2: pathway-derived functional interactions
Reactome functional interaction network. Organism: Homo sapiens.

- BCL2 acts on [activation, same complex] APAF1.
- BCL2 acts on [activation] DIABLO, PRNP.
- BCL2 inhibits (-) [inhibition, same complex, shared input] BAK1.
- BCL2 inhibits (-) [inhibition] AIFM1, BOK, CASP10.
- BCL2 inhibits (-) and is acted on by [activation, inhibition] CASP3.
- BCL2 is acted on by [activation, catalysis] MAPK8.
- BCL2 is acted on by [activation] CDK4, IL2RG, JAK2, PRKAR1A, PRKAR2A, PRKAR2B.
- BCL2 is acted on by [catalysis] MAPK9.
- BCL2 is acted on by [expression control, same complex, shared input] TP53.
- BCL2 is acted on by [expression control] ATF1, BRCA1, CEBPA, CEBPB, CREB1, CTCF, EGR1, EP300, ETS1, GLI1, GLI2, MYBL1, NFKB1, NFKB2, POLR3A, PPARG, RAD21, RELA, SMC3, STAT1, TFAP2A, TFAP2C, WT1.
- BCL2 is functionally linked, without direction, to [activation, inhibition] CYCS.
- BCL2 is functionally linked, without direction, to [predicted, same complex, same reaction] BCL2L1.
- BCL2 is functionally linked, without direction, to [same complex, shared input] BAD, BAX, BBC3, BCL2L11, BID, BIK, BMF, FKBP8, NLRP1, NR4A1, RXRA, RXRB, RXRG.
- BCL2 is functionally linked, without direction, to [same reaction] HSPB1, MAPK3.
- BCL2 is functionally linked, without direction, to [shared input] CALM3.